Relations of Homo sapiens PIGL in PhosphoSitePlus, through Pathway Commons

PIGL has its phosphorylation controlled by FGFR2 [PMID 37280393].